Pathway figure: Nonhistone lactylation in cancer progression and chemoresistance
Paper: Lactylation: From Homeostasis to Pathological Implications and Therapeutic Strategies. Xi Chen, et al. MedComm (2020). 2025 Jun;6(6). PMC12122191, F2
Text mining of the figure suggests these Homo sapiens genes: TP53, TP63, TP73, LCT, YAP1, NBN, NLRP2, MRE11

Caption: The role of nonhistone lactylation in cancer progression and chemoresistance. This schematic diagram illustrates the effects of nonhistone lactylation on key cancer‐related proteins, including p53, YAP, NBS1, and MRE11, highlighting its role in cancer progression and chemoresistance. The lactylation of p53 reduces phase separation, leading to decreased p53 activity. As a tumor suppressor, reduced p53 activity contributes to cancer progression. n: Lactylation of YAP enhances its protein stability, leading to increased YAP activity. YAP is a key effector in the Hippo signaling pathway, and its activation promotes cancer progression. The lactylation of NBS1 enhances its DNA‐binding ability, facilitating homologous recombination‐mediated DNA damage repair. This process contributes to cancer cell survival and chemoresistance. The lactylation of MRE11 enhances DNA end resection, promoting DNA damage repair through homologous recombination. This mechanism supports cancer cell survival under therapeutic stress, leading to chemoresistance
